superpathway of thiamine diphosphate biosynthesis II

Source: MetaCyc pathway diagram

Identifier: PWY-6895

Processes:
1. gly + O2 => H+ + 2-iminoacetate + hydrogen peroxide
   catalysed by: ThiO
2. D-glyceraldehyde 3-phosphate + H+ + pyruvate => CO2 + 1-deoxy-D-xylulose 5-phosphate
   catalysed by: Dxs; Dxs (needs or is activated by thiamine diphosphate) (inhibited by methyl-acetylphosphonate, fluoropyruvate); 1-deoxy-D-xylulose 5-phosphate synthase
3. a thiocarboxy-[ThiS-Protein] + 1-deoxy-D-xylulose 5-phosphate + 2-iminoacetate => 2-[(2R,5Z)-2-carboxy-4-methylthiazol-5(2H)-ylidene]ethyl phosphate + 2 H2O + a ThiS sulfur-carrier protein
   catalysed by: ThiG
4. ATP + a ThiS sulfur-carrier protein + H+ => diphosphate + a carboxy-adenylated-[ThiS sulfur-carrier protein]
   catalysed by: ThiF
5. cys + an [L-cysteine desulfurase]-L-cysteine => ala + an [L-cysteine desulfurase]-S-sulfanyl-L-cysteine
   catalysed by: IscS; NFS1
6. A(H2) + a carboxy-adenylated-[ThiS sulfur-carrier protein] + an [L-cysteine desulfurase]-S-sulfanyl-L-cysteine => an [L-cysteine desulfurase]-L-cysteine + A + AMP + a thiocarboxy-[ThiS-Protein] + 2 H+
   catalysed by: IscS
7. 2-[(2R,5Z)-2-carboxy-4-methylthiazol-5(2H)-ylidene]ethyl phosphate => 2-(2-carboxy-4-methylthiazol-5-yl)ethyl phosphate
   catalysed by: TenI
8. SAM + AIR => met + 3 H+ + 5'-deoxyadenosine + CO + HMP-P + formate
   catalysed by: ThiC; ThiC (inhibited by thiamine, HMP-P); phosphomethylpyrimidine synthase [chloroplast]
9. HMP-P + ATP => HMP-PP + ADP
   catalysed by: THI20; THI21; 4-amino-2-methyl-5-phosphomethylpyrimidine kinase; ThiD
10. HMP-PP + 2 H+ + 2-(2-carboxy-4-methylthiazol-5-yl)ethyl phosphate => diphosphate + thiamine phosphate + CO2
   catalysed by: ThiE
11. thiamine phosphate + ATP => ADP + thiamine diphosphate
   catalysed by: ThiL (needs or is activated by Rb+, K+, ammonium, Mg2+) (inhibited by AMP, N-ethylmaleimide, pyrithiamine phosphate, EDTA, p-chloromercuribenzoate, ADP, diphosphate); ThiL
